bioQ regulon
Corynebacterium glutamicum ATCC 13032, Abasy Atlas

Regulator gene: cg2309

Repressed targets (10):
- bioB (cg0095), biotin synthase: strong evidence
- cg2149, cobalt subfamily permease: strong evidence
- bioA (cg2885), adenosylmethionine-8-amino-7-oxononanoate aminotransferase: strong evidence
- bioD (cg2886), dithiobiotin synthetase: strong evidence
- cg2884: strong evidence
- cg2147: strong evidence
- cg2883, SAM-dependent methyltransferase: strong evidence
- cg2148, ABC transporter ATP-binding protein: strong evidence
- cg0097: strong evidence
- cg0096, hypothetical protein: strong evidence
